Left side:
- glycoursodeoxycholate: CHEBI:132030; formula C26H42NO5, charge -1; SMILES C[C@H](CCC(=O)NCC(=O)[O-])[C@H]1CC[C@H]2[C@@H]3[C@@H](O)C[C@@H]4C[C@H](O)CC[C@]4(C)[C@H]3CC[C@]12C
- NADP(+) [NADP(3−)]: CHEBI:58349; formula C21H25N7O17P3, charge -3; SMILES NC(=O)c1ccc[n+]([C@@H]2O[C@H](COP(=O)([O-])OP(=O)([O-])OC[C@H]3O[C@@H](n4cnc5c(N)ncnc54)[C@H](OP(=O)([O-])[O-])[C@@H]3O)[C@@H](O)[C@H]2O)c1
Right side:
- 7-oxoglycolithocholate: CHEBI:137818; formula C26H40NO5, charge -1; SMILES C[C@H](CCC(=O)NCC(=O)[O-])[C@H]1CC[C@H]2[C@@H]3C(=O)C[C@@H]4C[C@H](O)CC[C@]4(C)[C@H]3CC[C@]12C
- NADPH [NADPH(4−)]: CHEBI:57783; formula C21H26N7O17P3, charge -4; SMILES NC(=O)C1=CN([C@@H]2O[C@H](COP(=O)([O-])OP(=O)([O-])OC[C@H]3O[C@@H](n4cnc5c(N)ncnc54)[C@H](OP(=O)([O-])[O-])[C@@H]3O)[C@@H](O)[C@H]2O)C=CC1
- H(+) [hydron]: CHEBI:15378; formula H, charge 1; SMILES [H+]
Reaction SMILES (left to right): [H][C@@]12C[C@H](O)CC[C@]1(C)[C@@]1([H])CC[C@@]3(C)[C@@]([H])(CC[C@]3([H])[C@H](C)CCC(=O)NCC(=O)[O-])[C@]1([H])[C@@H](O)C2.NC(=O)C1=CC=C[N+]([C@@H]2O[C@H](COP(=O)([O-])OP(=O)([O-])OC[C@H]3O[C@@H](N4C=NC5=C4N=CN=C5N)[C@H](OP(=O)([O-])[O-])[C@@H]3O)[C@@H](O)[C@H]2O)=C1>>[H][C@]12CC(=O)[C@]3([H])[C@]([H])(CC[C@@]4(C)[C@@]3([H])CC[C@]4([H])[C@H](C)CCC(=O)NCC(=O)[O-])[C@@]1(C)CC[C@@H](O)C2.NC(=O)C1=CN([C@@H]2O[C@H](COP(=O)([O-])OP(=O)([O-])OC[C@H]3O[C@@H](N4C=NC5=C4N=CN=C5N)[C@H](OP(=O)([O-])[O-])[C@@H]3O)[C@@H](O)[C@H]2O)C=CC1.[H+]
Status: approved, chemically balanced.

Enzymes curated in Swiss-Prot (9 proteins, 9 organisms):
- Homo sapiens (Human): HSD11B1, 11-beta-hydroxysteroid dehydrogenase 1 (P28845; physiological direction right-to-left; experimental; PMID:21453287)
- Bos taurus (Bovine): 11-beta-hydroxysteroid dehydrogenase 1 (Q8HZJ8; physiological direction right-to-left; by similarity)
- Cavia porcellus (Guinea pig): HSD11B1, 11-beta-hydroxysteroid dehydrogenase 1 (Q6QLL4; physiological direction right-to-left; by similarity)
- Mesocricetus auratus (Golden hamster): HSD11B1, 11-beta-hydroxysteroid dehydrogenase 1 (Q6R0J2; physiological direction right-to-left; by similarity)
- Mus musculus (Mouse): Hsd11b1, 11-beta-hydroxysteroid dehydrogenase 1 (P50172; physiological direction right-to-left; by similarity)
- Oryctolagus cuniculus (Rabbit): HSD11B1, 11-beta-hydroxysteroid dehydrogenase 1 (Q7M3I4; physiological direction right-to-left; by similarity)
- Ovis aries (Sheep): HSD11B1, 11-beta-hydroxysteroid dehydrogenase 1 (P51975; physiological direction right-to-left; by similarity)
- Rattus norvegicus (Rat): Hsd11b1, 11-beta-hydroxysteroid dehydrogenase 1 (P16232; physiological direction right-to-left; by similarity)
- Saimiri sciureus (Common squirrel monkey): HSD11B1, 11-beta-hydroxysteroid dehydrogenase 1 (Q29608; physiological direction right-to-left; by similarity)

Literature: PMID:21453287

These participants make up RHEA:68976: glycoursodeoxycholate + NADP(+) = 7-oxoglycolithocholate + NADPH + H(+)
Gene Ontology function: GO:0047022 7-beta-hydroxysteroid dehydrogenase (NADP+) activity
Specific form of: a 7beta-hydroxysteroid + NADP(+) = a 7-oxosteroid + NADPH + H(+) (RHEA:20233)
